Organism: Mus musculus

Ligands in cell-cell communication lists:
Ntn1 (Netrin-1): listed by CellChatDB v2, ConnectomeDB2025, LIANA mouse consensus; Netrin signalling; cell-cell contact; PMID 18585357, 22685302, 19196994

Receptor: Dscam
Protein name: Cell adhesion molecule DSCAM